Complex: SLC2A1-DMTN-ADD2 complex
Species: Homo sapiens
Database: CORUM
Description: The authors proposed model predicts a major role of GLUT1 interactions with dematin and adducin in stabilizing the vertical linkage of the junctional complex.
Functions: actin binding; membrane; spectrin binding
Cell line: human erythrocyte ghosts
Purification: coimmunoprecipitation
Reference: PMID 18347014

Subunits (3):
- ADD2 (adducin 2): Beta-adducin
- DMTN (dematin actin binding protein): Dematin
- SLC2A1 (solute carrier family 2 member 1): Solute carrier family 2, facilitated glucose transporter member 1
